WIF1
Organism: Homo sapiens
Protein name: Wnt inhibitory factor 1

Receptors in cell-cell communication lists:
- RYK (Inactive tyrosine-protein kinase RYK): listed by CellTalkDB, LIANA consensus, NicheNet v2; PMID 28529460
- WNT1 (Proto-oncogene Wnt-1): listed by OmniPath ligrecextra
- WNT10A (Protein Wnt-10a): listed by OmniPath ligrecextra; inhibition
- WNT10B (Protein Wnt-10b): listed by OmniPath ligrecextra; inhibition
- WNT16 (Protein Wnt-16): listed by OmniPath ligrecextra; inhibition
- WNT2 (Protein Wnt-2): listed by OmniPath ligrecextra; inhibition
- WNT2B (Protein Wnt-2b): listed by OmniPath ligrecextra; inhibition
- WNT3 (Proto-oncogene Wnt-3): listed by OmniPath ligrecextra; inhibition
- WNT3A (Protein Wnt-3a): listed by OmniPath ligrecextra; inhibition; PMID 19755491
- WNT4 (Protein Wnt-4): listed by OmniPath ligrecextra; inhibition; PMID 15555925, 19755491
- WNT6 (Protein Wnt-6): listed by OmniPath ligrecextra; inhibition
- WNT7A (Protein Wnt-7a): listed by OmniPath ligrecextra; inhibition; PMID 22986341, 26342861, 19755491
- WNT7B (Protein Wnt-7b): listed by OmniPath ligrecextra; inhibition
- WNT8A (Protein Wnt-8a): listed by OmniPath ligrecextra; stimulation; PMID 23331499, 10201374
- WNT8B (Protein Wnt-8b): listed by OmniPath ligrecextra; inhibition
- WNT9A (Protein Wnt-9a): listed by OmniPath ligrecextra; inhibition; PMID 19755491
- WNT9B (Protein Wnt-9b): listed by OmniPath ligrecextra; inhibition